MNXR169128: reaction in the MetaNetX namespace

Reaction: propanoate + dipropanoylglycerol = 1,2,3-tripropanoylglycerol + H2O
Not balanced or not checked.
Compounds:
- propanoate (MNXM1094052; chebi:17272), C3H5O2, charge -1, SMILES CCC(=O)[O-]
- dipropanoylglycerol (MNXM730570; chebi:88155), C6H10O4*2, charge 0, SMILES [*]OCC(COC(=O)CC)O[*]
- 1,2,3-tripropanoylglycerol (MNXM22188; chebi:88153), C12H20O6, charge 0, SMILES CCC(=O)OCC(COC(=O)CC)OC(=O)CC
- H2O (WATER; mnx:WATER), H2O, charge 0, SMILES [H]O[H]

The same reaction in each source database:
- Rhea 48024: 1,2,3-tripropanoylglycerol + H2O = dipropanoylglycerol + propanoate + H(+)
